Organism: Nocardia farcinica (strain IFM 10152)

Sub-pathway: 5-amino-1-(5-phospho-D-ribosyl)imidazole from N(2)-formyl-N(1)-(5-phospho-D-ribosyl)glycinamide
Step 1 of 2: Phosphoribosylformylglycinamidine synthase subunit PurL, gene purL (NFA_5730), UniProt Q5Z2C3, EC 6.3.5.3
  N(2)-formyl-N(1)-(5-phospho-beta-D-ribosyl)glycinamide + L-glutamine + ATP + H2O = 2-formamido-N(1)-(5-O-phospho-beta-D-ribosyl)acetamidine + L-glutamate + ADP + phosphate + H(+) [RHEA:17129]
  Location: Cytoplasm
  Evidence for the pathway: by sequence model
Step 1 of 2: Phosphoribosylformylglycinamidine synthase subunit PurQ, gene purQ (NFA_5680), UniProt Q5Z2C8, EC 6.3.5.3, 3.5.1.2
  N(2)-formyl-N(1)-(5-phospho-beta-D-ribosyl)glycinamide + L-glutamine + ATP + H2O = 2-formamido-N(1)-(5-O-phospho-beta-D-ribosyl)acetamidine + L-glutamate + ADP + phosphate + H(+) [RHEA:17129]
  L-glutamine + H2O = L-glutamate + NH4(+) [RHEA:15889]
  Location: Cytoplasm
  Evidence for the pathway: by sequence model

Pathway: IMP biosynthesis via de novo pathway (purine metabolism) in Nocardia farcinica (strain IFM 10152).
